Regulon: AgaR2 regulon
Species: Lactobacillus helveticus DPC 4571
Database: RegPrecise 3
Biological process: N-acetylgalactosamine utilization
Effector: N-acetylgalactosamine
Regulator family: GntR/Others
Regulator locus tag: lhv_0513
Regulog: AgaR2 - Lactobacillaceae
Regulator type: Transcription factor
Size: 2 genes in 1 operons
Method: comparative genomics reconstruction; positions are relative to the first gene's start codon

Regulated operons:
- agaR2-agaA. Sites: AACTGGTTATAACCACTT at -85 (score 6); AAGTGGTACTAACCAGTT at -31 (score 6). Genes: agaR2 (lhv_0513): N-acetylgalactosamine utilization transcriptional regulator AgaR2, GntR family; agaA (lhv_0514): N-acetylgalactosamine-6-phosphate deacetylase (EC 3.5.1.25).
